Ortholog: transmembrane protein 33
KEGG ortholog K20724
Symbol: TMEM33

[Pathways]
- Nucleocytoplasmic transport (map03013)

[Functional classification]
- KEGG Orthology (KO) > Brite Hierarchies > Protein families: genetic information processing > Membrane trafficking
- KEGG Orthology (KO) > Brite Hierarchies > Protein families: genetic information processing > Chromosome and associated proteins
- Membrane trafficking > Endoplasmic reticulum (ER) - Golgi transport > Others > Others
- Chromosome and associated proteins > Eukaryotic type > Centrosome formation proteins > Spindle formation proteins

[Genes in model organisms]
- Homo sapiens (human): TMEM33
- Mus musculus (house mouse): Tmem33
- Drosophila melanogaster (fruit fly): Kr-h2
- Caenorhabditis elegans (nematode): npp-25
- Saccharomyces cerevisiae (budding yeast): POM33, PER33
- Arabidopsis thaliana (thale cress): AT3G02420
- Rattus norvegicus (rat): Tmem33
- Danio rerio (zebrafish): tmem33
- Schizosaccharomyces pombe (fission yeast): tts1
- Oryza sativa japonica (Japanese rice): 4324102, 4326558, 4339776

[References]
- Urade T et al. Identification and characterization of TMEM33 as a reticulon-binding protein. Kobe J Med Sci 60:E57-65 (2014)
